Equation: (3R)-3-hydroxy-L-aspartate = oxaloacetate + NH4(+)
Left side:
- (3R)-3-hydroxy-L-aspartate [(3R)-3-hydroxy-L-aspartate(1−)]: CHEBI:58196; formula C4H6NO5, charge -1; SMILES [NH3+][C@H](C(=O)[O-])[C@@H](O)C(=O)[O-]
Right side:
- oxaloacetate [oxaloacetate(2−)]: CHEBI:16452; formula C4H2O5, charge -2; SMILES O=C([O-])CC(=O)C(=O)[O-]
- NH4(+) [ammonium]: CHEBI:28938; formula H4N, charge 1; SMILES [NH4+]
Reaction SMILES (left to right): [NH3+][C@H](C(=O)[O-])[C@@H](O)C(=O)[O-]>>O=C([O-])CC(=O)C(=O)[O-].[H][N+]([H])([H])[H]
Status: approved, chemically balanced.

Literature: PMID:16749162

Enzyme classification: EC 4.3.1.20, erythro-3-hydroxy-L-aspartate ammonia-lyase
Gene Ontology function: GO:0047447 erythro-3-hydroxyaspartate ammonia-lyase activity
Cross-references: MetaCyc 4.3.1.20-RXN; KEGG R00347
Rhea entry RHEA:19757.
